# LPS receptor complex

Organism: Homo sapiens
Source: CORUM
Cell line: HEK293 cells
Purification: anti tag coimmunoprecipitation; cross-linking study
Reference: PMID 11274165

LPS in the bloodstream binds to the soluble lipopolysaccharide binding protein (LBP) and these intermediate complexes are presented to CD14 (PMID:1698311; 28115037). LPS requires the presence of the tripartite complex composed of CD14·TLR4·MD-2 to bind TLR4 and MD-2 (PMID:11274165).

Subunits (3):
- LY96 (lymphocyte antigen 96): Lymphocyte antigen 96
- TLR4 (toll like receptor 4): Toll-like receptor 4
- CD14 (CD14 molecule): Monocyte differentiation antigen CD14

Synonyms: Toll-like receptor 4-MD-2-CD14 complex; TLR4-MD-2-CD14 complex; CD14-LY96-TLR4 complex
Functions: lipopolysaccharide binding; pattern recognition receptor signaling pathway; toll-like receptor signaling pathway; lipopolysaccharide-mediated signaling pathway; response to lipopolysaccharide; toll-like receptor 4 signaling pathway; defense response to bacterium; innate immune response; positive regulation of DNA-templated transcription; positive regulation of NF-kappaB transcription factor activity
